Pathway figure: Top panel: In normal and during cholestatic injury, histamine receptors are found in small and large cholangiocyte populations
Paper: Histamine regulation of biliary proliferation. Heather Francis, et al. J Hepatol. ;56(5):1204-1206. PMC3328652, Fig. 1

Caption: Top panel: In normal and during cholestatic injury, histamine receptors are found in small and large cholangiocyte populations. Expression levels of HRs have not been found to have a significant impact on cholangiocyte response, however, activation of specific histamine receptors results in differential downstream signaling. H1HR couples mainly to Gαq that mobilizes the IP3/Ca2+/PKC-dependent pathway with subsequent increased cholangiocyte proliferation. Our data suggests that the effects of H1HR are predominantly found in small cholangiocytes, as this population is known to signal via Ca2+-dependent pathways. H2HR activates cAMP-dependent mechanisms that increase cholangiocyte proliferation. Large cholangiocyte proliferation is regulated primarily by cAMP activation and our data has supported this concept. The H3 and H4HRs are predominantly inhibitory receptors that are able to either inhibit cAMP synthesis or activate Ca2+/PLC-dependent pathways. The result of H3 or H4 activation is decreased cholangiocyte proliferation that we believe occurs mostly in large cholangiocytes. Bottom panel: During cholangiocarcinoma, histamine and the enzyme responsible for histamine synthesis, histidine decarboxylase (HDC), are upregulated thus activating specific histamine receptors. We have found that after activation of the inhibitory receptors, H3 and H4, cholangiocarcinoma growth decreases. H3HR activates Ca2+/PKCα-dependent signaling that decreases cholangiocarcinoma growth, whereas H4HR signals via Ca2+-dependent mechanisms to decrease EMT, ECM degradation and tumor spreading. We suggest that inhibition of the stimulatory H1 or H2 HR will result in decreased cholangiocarcinoma growth presumably by inhibition of Ca2+-dependent or cAMP-dependent pathways. ECM, extracellular matrix; EMT, epithelial mesenchymal transition; HA, histamine; HDC, histidine decarboxylase; HR, histamine receptors; MMPs, matrix metalloproteins.
